Automatic matches of the figure's words to Homo sapiens gene names (unchecked): ATM, AKT1, ABL1, TP53, TEP1, DKC1, TINF2, RAD50, TERT, POT1, XRCC5, TERC, NBN, TERF2, TERF1

Caption: Genes which are involved in the telomere maintenance and telomerase activity pathway. Any dysregulation in those genes will lead to the pathologic telomere length dynamics during colorectal cancer development stages.
Paper: New trends in molecular and cellular biomarker discovery for colorectal cancer. Parisa Aghagolzadeh, et al. World J Gastroenterol. 2016 Jul 7;22(25):5678-5693. PMC4932205, F4
Pathway figure: Genes which are involved in the telomere maintenance and telomerase activity pathway
